Pathway: GMP biosynthesis
Organism: Brucella ovis (strain ATCC 25840 / 63/290 / NCTC 10512)

Class: Purine metabolism

Sub-pathway: GMP from XMP (L-Gln route)
Step 1 of 1: GMP synthase [glutamine-hydrolyzing], gene guaA (BOV_A0328), UniProt A5VU71, EC 6.3.5.2
  XMP + L-glutamine + ATP + H2O = GMP + L-glutamate + AMP + diphosphate + 2 H(+) [RHEA:11680]
  Evidence for the pathway: by sequence model
